Relations of Homo sapiens ROCK2 in Comparative Toxicogenomics Database, through Pathway Commons
Pathway Commons computed the links between genes from records about chemicals. Many just mean that two genes share a chemical or a treatment in the cited papers.

ROCK2 changes the state of IL1B [PMID 24760326].
ROCK2 controls expression of HIF1A [PMID 30831131].
ROCK2 has its expression controlled by INS [PMID 28628672]; PDGFB; TNF [PMID 30547786].
ROCK2 has its state changed by AQP7 [PMID 11972053, 32406909]; AQP9 [PMID 11972053, 19341753, 32406909]; AS3MT [PMID 28537708, 32406909]; CTSL [PMID 23968587, 32406909]; GSTO1 [PMID 16930657, 32406909]; LSS [PMID 20661774, 21106941]; OGA; PNP [PMID 12928150, 19248796, 32406909]; SLCO1B1 [PMID 16479312, 32406909].
ROCK2 is affected by (-)-epigallocatechin 3-gallate [PMID 22079256]; 18alpha-glycyrrhetinic acid [PMID 31325423]; 2,4,6-tribromophenol [PMID 31675489]; 3-isobutyl-1-methyl-7H-xanthine [PMID 28628672]; 4,4'-sulfonyldiphenol [PMID 31601247]; Aflatoxin B2 alpha [PMID 30157460]; Alkannin [PMID 30924981]; Bisphenol B [PMID 34186270]; Enterolactone [PMID 19167446]; FR900359 [PMID 37730182]; Resveratrol [PMID 23557933]; aflatoxin B1 [PMID 27153756]; aristolochic acid A [PMID 33212167]; arsenite(3-) [PMID 32406909]; benzo[a]pyrene [PMID 19770486, 20106945, 21632981, 26314263, 27901495, 30157460]; benzo[a]pyrene diol epoxide I [PMID 19150397, 20018196]; bisphenol A [PMID 28628672, 31601247]; bisphenol F [PMID 28628672, 34186270]; caffeine [PMID 35688186]; cannabidiol [PMID 30096889]; carbamazepine [PMID 24752500]; chloropicrin [PMID 26352163]; chromium(6+) [PMID 30690063]; cisplatin [PMID 27392435]; cobalt dichloride [PMID 19320972, 26314263].
ROCK2 is affected by copper(II) sulfate [PMID 19549813]; coumestrol [PMID 19167446]; decabromodiphenyl ether [PMID 31675489]; dexamethasone [PMID 25047013, 28628672, 30924981]; diclofenac [PMID 24752500]; emodin [PMID 16045814]; endosulfan [PMID 28108160, 30090376]; enzyme inhibitor [PMID 23301498]; fasudil [PMID 30924981]; formaldehyde [PMID 23649840]; fulvestrant [PMID 31601247]; geldanamycin [PMID 26705709]; hexadecanoic acid [PMID 30547786]; indometacin [PMID 16984733, 28628672]; ivermectin [PMID 32959892]; leflunomide [PMID 28988120]; methylmercury(1+) [PMID 26314263]; ochratoxin A [PMID 26314263]; oleic acid [PMID 30547786]; ouabain [PMID 20661774]; oxybenzone [PMID 36581016]; perfluorooctane-1-sulfonic acid [PMID 27153767]; potassium chromate [PMID 22079256, 22714537]; quercetin [PMID 21632981]; sunitinib [PMID 31533062].
ROCK2 is affected by tetrahydropalmatine [PMID 20109541]; tributylstannane [PMID 26314263]; trichostatin A [PMID 24935251, 26272509]; valproic acid [PMID 28001369].
ROCK2 is in a complex with G3BP1.